Type: protein
Organism: Homo sapiens

Targets:
- [this protein] up-regulates Action_potential (phenotype) (indirect). PMID 26043074
- [this protein] up-regulates the quantity of sodium(1+) (chemical) by relocalization. PMID 27262167

Regulator: SCN11A
Identifier: Q9UI33
Protein name: Sodium channel protein type 11 subunit alpha